Organism: Saccharomyces cerevisiae S288C
Source: Gene Ontology annotations (SGD)

Targets (2):
- SSQ1 (S000004361), Hsp70 family ATPase SSQ1: target of adenyl-nucleotide exchange factor activity, direct assay, PMID 12756240
- SSC1 (S000003806), Hsp70 family ATPase SSC1: target of adenyl-nucleotide exchange factor activity, direct assay, PMID 9048947

Protein: MGE1
Regulator gene: S000005758, mitochondrial nucleotide exchange factor MGE1
